MCTP7, C2 calcium/lipid-binding plant phosphoribosyltransferase family protein (Arabidopsis thaliana)

Lipid-related gene in the LIPID MAPS Proteome Database (LMP009966). Gene ID 826766. UniProt Q84TJ7.

Synonyms: T5C23.40; T5C23_40
GO function: transferase activity, transferring glycosyl groups (IEA)
Domains: C2 domain; PRibTrfase_C